# POLR3C
Organism: Homo sapiens
Identifier: Q9BUI4
Protein name: DNA-directed RNA polymerase III subunit RPC3

Regulation collected from pathway and interaction resources:
AR (Androgen receptor) regulates transcription of POLR3C [HTRIdb; PMID 20610535]
Binding partners, no direction known: GTF3C4 [HINT, HPRD; PMID 10373544, 10523658]; KIAA0408 [HuRI, IntAct; PMID 32296183]; KPNA1 [HINT, HuRI, IntAct; PMID 33961781, 32296183]; POLR3G [DIP, HINT, HuRI, InnateDB, IntAct; PMID 20154270, 21358628, 33558764, 33558766, 33674783, 34675218, 35271311, 37165065, 9171375, 19631370, 32296183]; POLR3GL [DIP, HINT, HuRI, IntAct; PMID 20154270, 21358628, 33961781, 35271311, 32296183]; TRIM27 [HuRI, IntAct; PMID 25416956, 32296183]

Intercellular roles and location: intracellular